Relations of Homo sapiens PSPH in Comparative Toxicogenomics Database, through Pathway Commons
This database curates links between chemicals and genes. Its gene-to-gene pairs are inferred by rule, often only because both genes are linked to the same chemical, so the cited papers may not show a direct effect.

PSPH has its expression controlled by FGF2 [PMID 37664457]; NOG [PMID 27188386]; PIK3CA [PMID 20453058].
PSPH has its state changed by CA1 [PMID 14534351, 23720494]; EGF [PMID 1502195, 14534351]; HSPA1B [PMID 14534351, 16513158]; IFNA1 [PMID 14534351, 16005709]; IFNA13 [PMID 14534351, 16005709]; IFNG [PMID 14534351, 19306086]; IL1A [PMID 1502195, 9278552, 14534351]; IL1B [PMID 1502195, 14534351]; IL6 [PMID 14534351, 16513158, 20471814, 21333594]; LEP [PMID 10965932, 14534351]; MCOLN1 [PMID 14534351, 20864526]; MIR182 [PMID 14534351, 22045813]; MIR183 [PMID 14534351, 22045813]; MIR96 [PMID 14534351, 22045813]; NBDY [PMID 14534351, 23720494]; NGB [PMID 14534351, 19154338]; PPCDC [PMID 14534351, 23720494]; PSEN1 [PMID 14534351, 21239495]; SLC11A2 [PMID 14534351, 19306086]; SLC30A1 [PMID 14534351, 18615482]; SLC30A2 [PMID 14534351, 17065149, 17126599, 17349999, 19494234, 19496757]; SLC30A3 [PMID 14534351, 17349999]; SLC30A5 [PMID 14534351, 17234632]; SLC30A8 [PMID 14534351, 16984975]; SLC39A1 [PMID 11301334, 12888280, 14525987, 14534351, 15322118, 17126599 and 1 more].
PSPH has its state changed by SLC39A4 [PMID 12801924, 14534351, 14709598, 15322118, 17126599, 17202136]; SLC39A6 [PMID 12839489, 14534351, 17126599, 18272141]; SLC39A8 [PMID 14534351, 18390834]; TNF [PMID 7532385, 14534351, 16513158, 19306086]; TRPM7 [PMID 14534351, 30770447]; TRPV5 [PMID 14534351, 23968883]; TRPV6 [PMID 14534351, 21146870].
PSPH is affected by 1,10-phenanthroline [PMID 19502547]; 17alpha-ethynylestradiol [PMID 18936297, 23129252, 26865667]; 2,3,7,8-tetrachlorodibenzodioxine [PMID 20106945]; 2,3-dimethoxynaphthalene-1,4-dione [PMID 17547211]; Arsenic Trioxide [PMID 25258189, 25419056]; Mercury [PMID 17547211]; N(alpha)-methyl-L-tryptophan [PMID 31054353]; N-methyl-4-phenylpyridinium [PMID 22776087, 24810058, 28801915]; S-(1,2-dichlorovinyl)-L-cysteine [PMID 33725128]; Zinc deficiency; acrylamide [PMID 32763439]; all-trans-retinoic acid [PMID 33167477]; antimony(0) [PMID 17547211]; aristolochic acid A [PMID 33212167]; atrazine [PMID 22378314]; benzo[a]pyrene [PMID 19770486, 26238291, 32717239]; benzo[a]pyrene diol epoxide I [PMID 20018196]; butan-1-ol [PMID 29432896]; cadmium atom [PMID 17547211]; cadmium dichloride [PMID 17547211]; carbamazepine [PMID 25979313]; cisplatin [PMID 27392435]; cobalt dichloride [PMID 19376846]; copper(II) sulfate [PMID 19549813]; coumarin 460 [PMID 19502547].
PSPH is affected by crocidolite asbestos [PMID 25351596]; cyclosporin A [PMID 20106945, 22147139, 25562108]; diethylstilbestrol [PMID 36621641]; dipotassium bis[mu-tartrato(4-)]diantimonate(2-) trihydrate [PMID 17547211]; dorsomorphin [PMID 27188386]; ethyl methanesulfonate [PMID 23649840]; formaldehyde [PMID 23649840]; genistein [PMID 26865667]; hydrogen peroxide [PMID 20044591]; indometacin [PMID 17401462, 36868495]; ivermectin [PMID 32959892]; menadione [PMID 20044591]; methyl methanesulfonate [PMID 23649840]; methylmercury chloride [PMID 28001369]; nickel dichloride [PMID 17312168]; p-chloromercuribenzoic acid [PMID 26272509, 27188386]; paracetamol [PMID 29067470, 33387578]; perfluorononanoic acid [PMID 32588087]; quercetin [PMID 21632981]; silicon dioxide [PMID 23806026, 25351596]; sunitinib [PMID 31533062]; temozolomide [PMID 31758290]; testosterone enanthate [PMID 17440010]; tunicamycin [PMID 22378314, 29453283]; valproic acid [PMID 25979313, 28001369].